Organism: Gallus gallus
Source: miRTarBase
Content: experimentally tested microRNA to target interactions; genes are those of the organism named

Repressed targets with strong evidence (1):
- FAP (fibroblast activation protein alpha): Luciferase reporter assay, qRT-PCR, RNA pull down assay (site AGGUAAUCUUGAUAUCA); PMID 35405864

microRNA: gga-miR-144-5p
